N-desmethyltamoxifen
Homo sapiens, Comparative Toxicogenomics Database, MeSH C028787

N-desmethyltamoxifen results in decreased activity of protein:
- CYP1B1, CYP3A4, CYP3A5 (PMID 12419016)

Interactions in context:
- CYP1A2 protein results in increased metabolism of N-desmethyltamoxifen (PMID 29285606)
- [CYP1A2 protein results in increased metabolism of N-desmethyltamoxifen] which results in increased abundance of 1-(4-hydroxyphenyl)-1,2-diphenyl-1-butene (PMID 29285606)
- CYP2D6 protein results in increased abundance of N-desmethyltamoxifen (PMID 29285606)
- CYP2D6 protein results in increased metabolism of N-desmethyltamoxifen (PMID 29285606)
- [CYP2D6 protein results in increased metabolism of N-desmethyltamoxifen] which results in increased abundance of 1-(4-hydroxyphenyl)-1,2-diphenyl-1-butene (PMID 29285606)
- [CYP2D6 protein results in increased metabolism of Tamoxifen] which results in increased abundance of N-desmethyltamoxifen (PMID 29285606)
- [CYP2D6 protein results in increased metabolism of Tamoxifen] which results in increased glucuronidation of N-desmethyltamoxifen (PMID 29285606)
- [Quinidine results in decreased activity of CYP2D6 protein] which results in decreased hydroxylation of N-desmethyltamoxifen (PMID 14652237)
- CYP3A4 protein results in increased metabolism of N-desmethyltamoxifen (PMID 29285606)
- [CYP3A4 protein results in increased metabolism of N-desmethyltamoxifen] which results in increased abundance of 1-(4-hydroxyphenyl)-1,2-diphenyl-1-butene (PMID 29285606)
- [Troleandomycin results in decreased activity of CYP3A4 protein] which results in decreased chemical synthesis of N-desmethyltamoxifen (PMID 14652237)
- CYP3A5 protein results in increased metabolism of N-desmethyltamoxifen (PMID 29285606)
- [CYP3A5 protein results in increased metabolism of N-desmethyltamoxifen] which results in increased abundance of 1-(4-hydroxyphenyl)-1,2-diphenyl-1-butene (PMID 29285606)
- 4-hydroxy-N-desmethyltamoxifen inhibits the reaction [[Tamoxifen co-treated with N-desmethyltamoxifen co-treated with afimoxifene] results in increased stability of ESR1 protein] (PMID 19244106)
- [Tamoxifen co-treated with N-desmethyltamoxifen co-treated with afimoxifene] results in increased stability of ESR1 protein (PMID 19244106)
- [SULT1A1 protein results in increased metabolism of Tamoxifen] which results in increased abundance of N-desmethyltamoxifen (PMID 30120701)
